L-methionine(in) = L-methionine(out)
Rhea reaction RHEA:70939

Left side:
- L-methionine [L-methionine zwitterion] (inside): CHEBI:57844; formula C5H11NO2S, charge 0; SMILES CSCC[C@H]([NH3+])C(=O)[O-]
Right side:
- L-methionine [L-methionine zwitterion] (outside): CHEBI:57844; formula C5H11NO2S, charge 0; SMILES CSCC[C@H]([NH3+])C(=O)[O-]
Reaction SMILES (left to right): CSCC[C@H]([NH3+])C(=O)[O-]>>CSCC[C@H]([NH3+])C(=O)[O-]
Status: approved, transport across a membrane, chemically balanced.
Cross-references: Reactome R-HSA-352103.3; Reactome R-HSA-352107.3; Reactome R-HSA-352191.4; Reactome R-HSA-352232.6

Enzymes curated in Swiss-Prot (10 proteins, 8 organisms):
- Homo sapiens (Human): SLC43A1, Large neutral amino acids transporter small subunit 3 (O75387; experimental; PMID:12930836); SLC43A2, Large neutral amino acids transporter small subunit 4 (Q8N370; experimental; PMID:15659399)
- Toxoplasma gondii (strain ATCC 50611 / Me49): ApiAT6-1, Amino acid transporter 6-1 (A0A125YQS6; experimental; PMID:34432856)
- Ancylobacter novellus (strain ATCC 8093 / DSM 506 / JCM 20403 / CCM 1077 / IAM 12100 / NBRC 12443 / NCIMB 10456) (Starkeya novella): yddG, Aromatic amino acid exporter YddG (D7A5Q8; curator inference; PMID:27281193)
- Bos taurus (Bovine): SLC43A2, Large neutral amino acids transporter small subunit 4 (Q0VCM6; by similarity)
- Escherichia coli (strain K12): yddG, Aromatic amino acid exporter YddG (P46136; curator inference; PMID:27281193)
- Mus musculus (Mouse): Slc43a1, Large neutral amino acids transporter small subunit 3 (Q8BSM7; by similarity); Slc43a2, Large neutral amino acids transporter small subunit 4 (Q8CGA3; by similarity)
- Pongo abelii (Sumatran orangutan) (Pongo pygmaeus abelii): SLC43A2, Large neutral amino acids transporter small subunit 4 (Q5RF58; by similarity)
- Xenopus tropicalis (Western clawed frog) (Silurana tropicalis): slc43a2, Large neutral amino acids transporter small subunit 4 (A4IHK6; by similarity)

Literature: PMID:15659399, PMID:27281193, PMID:12930836
